1,2,3,4,6,7,8-Heptachlorodibenzodioxin
KEGG compound C18103
Also called: 1,2,3,4,6,7,8-Heptachlorodibenzo-p-dioxin; 1,2,3,4,6,7,8-HpCDD; PCDD 73

## Properties
- Formula: C12HCl7O2
- Exact mass: 421.7796
- Mol weight: 425.29

## Pathways
- Dioxin degradation (map00621)

## Classification
- Endocrine disrupting compounds > Dioxins and dioxin-like compounds > PCDDs

## Cross-references
- CAS: 35822-46-9
- PubChem: 96024320
- NIKKAJI: J74.770J
